Polymyxins (cpd36325) in ModelSEED biochemistry

Synonyms: a polymyxin

MetaCyc Polymyxins

Formed in:
- H2O [inside] + ATP [inside] + Polymyxins [inside] => ADP [inside] + Phosphate [inside] + H+ [inside] + Polymyxins [outside] (rxn40820, EC 7.6.2.-)